MIS12 kinetochore complex
Organism: Homo sapiens
Source: HGNC, mainclass

Members (4):
- DSN1, MIS12, NSL1, PMF1